Organism: Gluconacetobacter diazotrophicus (strain ATCC 49037 / DSM 5601 / CCUG 37298 / CIP 103539 / LMG 7603 / PAl5)

Member: Phospho-N-acetylmuramoyl-pentapeptide-transferase, gene mraY (GDI3188), UniProt A9H0I1, EC 2.7.8.13
  UDP-N-acetyl-alpha-D-muramoyl-L-alanyl-gamma-D-glutamyl-meso-2,6-diaminopimeloyl-D-alanyl-D-alanine + di-trans,octa-cis-undecaprenyl phosphate = di-trans,octa-cis-undecaprenyl diphospho-N-acetyl-alpha-D-muramoyl-L-alanyl-D-glutamyl-meso-2,6-diaminopimeloyl-D-alanyl-D-alanine + UMP [RHEA:28386]
  Cofactors: Mg(2+)
  Location: Cell inner membrane; Multi-pass membrane protein
  Function: Catalyzes the initial step of the lipid cycle reactions in the biosynthesis of the cell wall peptidoglycan: transfers peptidoglycan precursor phospho-MurNAc-pentapeptide from UDP-MurNAc-pentapeptide onto the lipid carrier undecaprenyl phosphate, yielding undecaprenyl-pyrophosphoryl-MurNAc-pentapeptide, known as lipid I.
  Evidence for the pathway: by sequence model
Member: UDP-N-acetylglucosamine 1-carboxyvinyltransferase, gene murA (GDI1442), UniProt A9HFN0, EC 2.5.1.7
  phosphoenolpyruvate + UDP-N-acetyl-alpha-D-glucosamine = UDP-N-acetyl-3-O-(1-carboxyvinyl)-alpha-D-glucosamine + phosphate [RHEA:18681]
  Location: Cytoplasm
  Evidence for the pathway: by sequence model
Member: UDP-N-acetylmuramate--L-alanine ligase, gene murC (GDI3192), UniProt A9H0J3, EC 6.3.2.8
  UDP-N-acetyl-alpha-D-muramate + L-alanine + ATP = UDP-N-acetyl-alpha-D-muramoyl-L-alanine + ADP + phosphate + H(+) [RHEA:23372]
  Location: Cytoplasm
  Evidence for the pathway: by sequence model

Pathway: peptidoglycan biosynthesis (cell wall biogenesis) in Gluconacetobacter diazotrophicus (strain ATCC 49037 / DSM 5601 / CCUG 37298 / CIP 103539 / LMG 7603 / PAl5).
